Integrated model of spaceflight stress on immune dysfunction
Astroimmunology: the effects of spaceflight and its associated stressors on the immune system. Daniel A. Winer, et al. Nat Rev Immunol. 2026 Mar;26(3). PMC12903758, F4

The spaceflight exposome collectively perturbs immune cell biology. Spaceflight fosters resilient microbes, heightening immune vulnerability. Chronic physiological stress raises cortisol, binding glucocorticoid receptors, suppressing NF-κB-mediated inflammation, and also facilitating lymphocyte apoptosis. Cosmic radiation increases the levels of reactive oxygen and nitrogen species (ROS and RNS), damaging cellular structures, activating inflammatory pathways, and also potentially enabling immune cell apoptosis. Microgravity induces alterations in GPCR expression in PBMCs, which may modulate PKA and Rho family GTPase activity, regulates ion channel activation and integrins, perturbing cytoskeleton organization. Cytoskeleton remodelling affects nuclear and cell shape likely via the LINC complex. Changes in the cytoskeleton also disrupts mitochondrial function. Altered GPCR activity, especially in T cells, potentially modulates calcium levels, worsening mitochondrial health. Altered actin remodelling and microgravity regulate nuclear receptor levels across PBMCs and reduce PKC translocation to influence inflammation, metabolism and activation. Cytoskeleton dynamics are also key in RLR, and potentially TLR mediated antiviral pathways, where microgravity deregulates RIG-I and TRIM25, which ubiquitinates RIG-I in innate immune cells. This change impedes interaction with MAVS, blocking downstream antiviral signalling and IFN expression. Spaceflight stressors, including microgravity, also regulate chromosome conformation, including epigenetic docking sites for transcription factors, affecting gene expression, as shown in T lymphocytes. For instance, FOXP3 shows increased chromatin docking in regulatory T (Treg cells) after spaceflight.Other space stressors, including cosmic radiation, further impair mitochondria function, prompting caspase-3 activation and apoptosis. At the same time, ROS released from damaged mitochondria upregulate the HIF-1 pathway, affecting immune metabolism and inflammation. ROS coupled with other damaged cellular components further incite low-grade basal inflammation potentially through inflammasomes or nucleic acid-sensing mechanisms. Consistently, within the nucleus, cosmic radiation inflicts telomere stress and DNA damage, prompting cells to upregulate DNA repair proteins. However, microgravity impairs DNA damage responses, causing immune cells to accumulate DNA damage, predisposing them to apoptosis, further inflammatory changes or potentially senescence. Altogether, the space stressors elevate inflammatory cytokines and chemokines, reduce IFN signalling, suppress adaptive immune responses and proliferation to stimulation, and reduce innate cell phagocytosis and antigen presentation. These changes, coupled to changes in chromatin conformation, contribute to viral reactivation. Changes in microRNA (miRNA) and long non-coding RNA (lncRNA) levels have been documented in cells in space, and likely contribute to these processes.Solid lines are published mechanistic connections, while dotted lines are hypothetical mechanistic connections for spaceflight stressors. Black arrows represent pathways and phenotypes found in PBMCs (proposed or observed). Red arrows specifically denote pathways and phenotypes found in innate immune cells, blue arrows specifically denote pathways and phenotypes described in adaptive immune cells. IFN, interferon; miRNA, micro-RNA; lncRNA, long-non-coding RNA. ROS, Reactive oxygen species; RNS, reactive nitrogen species; LINC, linker of nucleoskeleton and cytoskeleton; RLR, retinoic acid-inducible gene I (RIG-I)-like receptors; TRIM25, tripartite motif containing 25; HIF-1, hypoxia-inducible factor 1; MAVS, Mitochondrial antiviral signalling protein; GPCR, G protein-coupled receptor; PKC, Protein Kinase C; PKA, Protein Kinase A

Candidate Homo sapiens genes, from OCR of the figure and alias matching: GC, ATR, ATM, CLK4, PCNA, RIGI, TRIM25, RHO, MAVS, FOXP3, TNF
